Regulon: Zur regulon
Species: Lactobacillus salivarius subsp. salivarius UCC118
Database: RegPrecise 3
Biological process: Zinc homeostasis
Effector: Zinc ion, (Zn2+)
Regulator family: FUR
Regulator locus tag: LSL_1450
Regulog: Zur - Lactobacillaceae
Regulator type: Transcription factor
Regulation mode: repressor
Size: 6 genes in 3 operons
Method: comparative genomics reconstruction; positions are relative to the first gene's start codon

Regulated operons:
Operon rpsN2-lp_0947
  Sites: TAAATCGTAATTGATATCATTTA at -63 (score 5.7); TAAAAAGTAATGATTACTATTTA at -42 (score 7.3)
  rpsN2 (LSL_1944): Small subunit ribosomal protein S14, zinc-independent
  lp_0947 (LSL_1943): Conserved hypothetical protein
Operon zur
  Site: TAGAAAGTAAAGATTACTATTTA at -35 (score 6.6)
  zur (LSL_1450): Zinc homeostasis transcriptional regulator Zur, Fur family
Operon znuA-znuC-znuB
  Site: TAAAAAGTAATGATTACTATATA at -40 (score 7)
  znuA (LSL_1587): Zinc ABC transporter, substrate-binding protein
  znuC (LSL_1586): Zinc ABC transporter, ATP-binding protein
  znuB (LSL_1585): Zinc ABC transporter, permease protein
